Integration of intercellular signaling through the Hippo pathway
Integration of intercellular signaling through the Hippo pathway. Kenneth D. Irvine. Semin Cell Dev Biol. ;23(7):812-817. PMC3413921, F1

The schematic depicts regulatory some of connections within the Hippo pathway, and between Hippo signaling and other pathways discussed in the text. The Drosophila names of pathway components are used, and the schematic is over-simplified in that many Hippo signaling pathway components are not shown. Interactions with other pathways depicted include 1) Within the nucleus, Yki/Yap/Taz promotes the expression of ligands for other signaling pathways. 2) Yki/Yap/Taz interacts with Smad proteins (Mad) and β-catenin, which are transcription factors of TGF-β and Wnt pathways. When Yki/Yap/Taz is cytoplasmic this interaction inhibits transcriptional activation by these pathways, but when its nuclear they cooperate to promote transcription of downstream genes. 3) Fj and Ds expression are regulated by the Notch, Dpp, and Wg signlaing pathways in the Drosophila wing, at least some of this regulation is mediated through Vg (not shown). 4) Wounding, apoptosis, or infection (“stress”) can activate the Jnk pathway, which can lead to Yki activation.

Possible Drosophila melanogaster genes, matched automatically to the figure's text: wg, dpp, fj, ds, hpo, Zyx, mats, wts, alpha-Cat, Mad, yki, sd, sav
Possible Mus musculus genes, matched automatically to the figure's text: Ds, Zyx, lgl
